Curated chemical-gene interactions, Comparative Toxicogenomics Database
Organism: Acanthurus triostegus

Effects on cell and tissue processes:
- the compound affects digestive tract development, in Intestines (PMID 29083300)
- the compound results in decreased feeding behavior (PMID 29083300)
- the compound affects thyroid hormone metabolic process (PMID 29083300)
- [the compound affects thyroid hormone metabolic process] which results in decreased abundance of Triiodothyronine (PMID 29083300)

Compound: Chlorpyrifos (MeSH D004390)
